A compound

Properties
  Formula: C15H10O16S3
  Exact mass: 541.9131
  Mol weight: 542.43

Reactions
  3'-Phosphoadenylyl sulfate + Quercetin 3,3'-bissulfate <=> Adenosine 3',5'-bisphosphate + this compound (R03289, EC 2.8.2.28)

Pathways
  Flavone and flavonol biosynthesis (map00944)

Classification
  Lipids > PK  Polyketides > PK12 Flavonoids > PK1211 Flavones and Flavonols
  Phytochemical compounds > Flavonoids > Flavonoids > Flavonols

This compound is Quercetin 3,3',7-trissulfate.
KEGG compound C03897

Cross-references
  PubChem: 6629
  LIPIDMAPS: LMPK12112310
  KNApSAcK: C00004962
  NIKKAJI: J2.744.538A
